Text mining of the figure suggests these Homo sapiens genes: PITX2, HMGB1, RELB, FADD, TCF7L1, BCL9, SKP1, AGER, IL1R2, CD14, LEF1, EP300, NFKBIA, TRAF2, TLR2, IL10RB, AXIN2, DKK1, TLR4, TNFRSF1B, KREMEN1, CCL11, CTNNB1, CSF2, IL10, RSPO1, IL10RA, LRP5, LRP6, CTNNA1, ELANE, EGFR, LCK, CRP, CCR5, MC4R, POMC, ALB, CCR2, CDH3, TJP1, CD69, IQGAP1, ERBB2, OCLN, HP, LYZ, CD19, OPRK1, CD38, AGRN, CD74, CD81, CD3D, HLA-DRA, GPX1, FCGRT, ACE2, HBA1, SLC6A19
Text mining of the figure suggests these Mus musculus genes: Pitx2, Hmgb1, Relb, Fadd, Tcf7l1, Bcl9, Skp1, Ager, Il1r2, Cd14, Lef1, Ep300, Nfkbia, Traf2, Tlr2, Il10rb, Axin2, Dkk1, ap, Tlr4, Tnfrsf1b, Kremen1, Ccl11, Ctnnb1, Csf2, Il10, Rspo1, Il10ra, Lrp5, Ccl4, Lrp6, Ctnna1, Elane, Egfr, Lck, Crp, Ccr5, Mc4r, Pomc, Alb, Ccr2, Cdh3, Tjp1, Cd69, Iqgap1, Erbb2, Ocln, Hp, Cd19, Oprk1, Cd38, Agrn, Cd74, Cd81, Cd3d, Gpx1, Fcgrt, Ace2, Slc6a19

Caption: The first-order protein–protein interaction network of chronic fatigue spectrum disorders. Markov Clustering (MCL) cluster analysis found two subnetworks: (1) a first immune subnetwork (red color) was centered around NFKB1, tumor necrosis factor (TNF), interleukin-6 (IL-6), interleukin-10 (IL-10), interleukin-1 (IL-1), TLR4, etc., and (2) a second Wnt/β-catenin subnetwork (green nodes) centered around CTNNB1. The solid and dotted lines represent connections inside and between clusters, respectively. Different colors represent the various clusters.
Paper: Aberrations in the Cross-Talks Among Redox, Nuclear Factor-κB, and Wnt/β-Catenin Pathway Signaling Underpin Myalgic Encephalomyelitis and Chronic Fatigue Syndrome. Michael Maes, et al. Front Psychiatry. 2022;13:822382. PMC9120845, F1
Pathway figure: Aberrations in the Cross-Talks Among Redox, Nuclear FactorKB, and Wnt/Beta-Catenin Pathway Signaling Underpin Myalgic Encephalomyelitis and Chronic Fatigue Syndrome
